Equation: spirilloxanthin + 4 reduced [2Fe-2S]-[ferredoxin] + 2 O2 + 4 H(+) = 2-oxospirilloxanthin + 4 oxidized [2Fe-2S]-[ferredoxin] + 3 H2O
Left side:
- spirilloxanthin: CHEBI:35328; formula C42H60O2, charge 0; SMILES COC(C)(C)C/C=C/C(C)=C/C=C/C(C)=C/C=C/C(C)=C/C=C/C=C(C)/C=C/C=C(C)/C=C/C=C(C)/C=C/CC(C)(C)OC
- 4 x reduced [2Fe-2S]-[ferredoxin]: GENERIC:10001; reactive part [2Fe-2S](1+) (CHEBI:33738)
- 4 x H(+) [hydron]: CHEBI:15378; formula H, charge 1; SMILES [H+]
- 2 x O2 [dioxygen]: CHEBI:15379; formula O2, charge 0; SMILES O=O
Right side:
- 2-oxospirilloxanthin: CHEBI:64792; formula C42H58O3, charge 0; SMILES COC(C)(C)C/C=C/C(C)=C/C=C/C(C)=C/C=C/C(C)=C/C=C/C=C(C)/C=C/C=C(C)/C=C/C=C(C)/C=C/C(=O)C(C)(C)OC
- 4 x oxidized [2Fe-2S]-[ferredoxin]: GENERIC:10000; reactive part [2Fe-2S](2+) (CHEBI:33737)
- 3 x H2O [water]: CHEBI:15377; formula H2O, charge 0; SMILES O
Reaction SMILES (left to right): COC(C)(C)C/C=C/C(C)=C/C=C/C(C)=C/C=C/C(C)=C/C=C/C=C(C)/C=C/C=C(C)/C=C/C=C(C)/C=C/CC(C)(C)OC.S1[Fe]S[Fe+]1.S1[Fe]S[Fe+]1.S1[Fe]S[Fe+]1.S1[Fe]S[Fe+]1.O=O.O=O.[H+].[H+].[H+].[H+]>>COC(C)(C)C/C=C/C(C)=C/C=C/C(C)=C/C=C/C(C)=C/C=C/C=C(C)/C=C/C=C(C)/C=C/C=C(C)/C=C/C(=O)C(C)(C)OC.S1[Fe+]S[Fe+]1.S1[Fe+]S[Fe+]1.S1[Fe+]S[Fe+]1.S1[Fe+]S[Fe+]1.[H]O[H].[H]O[H].[H]O[H]
Status: approved, chemically balanced.

Enzymes curated in Swiss-Prot (2 proteins, 2 organisms):
- Rhodobacter capsulatus (strain ATCC BAA-309 / NBRC 16581 / SB1003): crtA (P17055; experimental; PMID:19136077)
- Rubrivivax gelatinosus (Rhodocyclus gelatinosus) (Rhodopseudomonas gelatinosa): crtA (Q83YH3; physiological direction left-to-right; experimental; PMID:19136077)

Literature: PMID:20851979, PMID:19136077

Enzyme classification: EC 1.14.15.9, spheroidene monooxygenase
Cross-references: MetaCyc RXN-11652; KEGG R07525
Comment: Multi-step reaction: RHEA:49340 and RHEA:49344 and RHEA:49348.
Rhea entry RHEA:33039.
